MNXR134709: auramycinone:NADP+ 7-oxidoreductase

Reaction: Auramycinone (MNXM10752) = auraviketone (MNXM7085)
Not balanced or not checked.
EC numbers: 1.1.1.-

The same reaction in each source database:
- ModelSEED rxn04510 (auramycinone:NADP+ 7-oxidoreductase; R06677): 2 H+ + Auraviketone = Auramycinone
